Ubiquinone-9 (cpd01351) in ModelSEED biochemistry

formula C54H82O4, charge 0, mass 794.0; SMILES COC1=C(OC)C(=O)C(C/C=C(\C)CC/C=C(\C)CC/C=C(\C)CC/C=C(\C)CC/C=C(\C)CC/C=C(\C)CC/C=C(\C)CC/C=C(\C)CCC=C(C)C)=C(C)C1=O; InChIKey UUGXJSBPSRROMU-WJNLUYJISA-N

Synonyms: Coenzyme Q(9); UQ9; Ubiquinone-45; coenzyme-Q9; ubiquinone(9)

KEGG C01967; MetaCyc UBIQUINONE-9

Formed in:
- S-Adenosyl-L-methionine + 3-Demethylubiquinone-9 <=> S-Adenosyl-homocysteine + Ubiquinone-9 (rxn05003, EC 2.1.1.64)
- 1.5 H+ + 2 Cytochrome c3+ + Ubiquinol-6 <=> 2 Cytochrome c2+ + Ubiquinone-9 (rxn13077)
- Acceptor + ubiquinol(9) <=> Ubiquinone-9 + Donor-H2 (rxn25513)
- S-Adenosyl-L-methionine + 3-demethylubiquinol-9 <=> S-Adenosyl-homocysteine + 3 H+ + Ubiquinone-9 (rxn30573, EC 2.1.1.64-)
- H+ + Nitrate + ubiquinol(9) <=> H2O + Nitrite + Ubiquinone-9 (rxn37046, EC 1.7.5.1, 1.7.99.4)
- O2 + Methane + ubiquinol(9) => H2O + Methanol + Ubiquinone-9 (rxn37118, EC 1.14.18.3)
- O2 + 2 ubiquinol(9) => 2 H2O + 2 Ubiquinone-9 (rxn37155, EC 1.10.3.11)
- O2 [inside] + 4 H+ [inside] + 2 ubiquinol(9) [inside] => 2 H2O [inside] + 4 H+ [outside] + 2 Ubiquinone-9 [inside] (rxn37452, EC 1.10.3.-)
- ubiquinol(9) + 2 Cytochromes-C-Oxidized <=> 2 H+ + Ubiquinone-9 + 2 Cytochromes-C-Reduced (rxn37579, EC 1.10.2.2)
- ubiquinol(9) + Oxidized-Ferroproteins <=> 2 H+ + Ubiquinone-9 + Reduced-Ferroproteins (rxn37629, EC 1.-.-.-)
Consumed in:
- NADH + Ubiquinone-9 => NAD + Ubiquinol-6 (rxn12853)
- Spermidine [inside] + Ubiquinone-9 [outside] => 1,3-Propanediamine [inside] + Ubiquinol-6 [outside] (rxn12898)
- NADH [inside] + Ubiquinone-9 [outside] => NAD [inside] + Ubiquinol-6 [outside] (rxn13037)
- S-Dihydroorotate [inside] + Ubiquinone-9 [outside] => Orotate [inside] + Ubiquinol-6 [outside] (rxn13075)
- FADH2 + Ubiquinone-9 => FAD + Ubiquinol-6 (rxn13083)
- Formate [inside] + Ubiquinone-9 [third compartment] => CO2 [inside] + 2 H+ [outside] + Ubiquinol-6 [third compartment] (rxn13130)
- H2O + NH3 + Ubiquinone-9 => CO2 + 7 H+ + rhodoquinone-9 (rxn25517)
- Quinate + Ubiquinone-9 => 5-Dehydroquinate + ubiquinol(9) (rxn35597, EC 1.1.5.8)
- H+ + Ubiquinone-9 + Reduced nicotinamide riboside => N-Ribosylnicotinamide + ubiquinol(9) (rxn35613, EC 1.10.99.2)
- H2O + Phenylacetyl-CoA + 2 Ubiquinone-9 => Phenylglyoxylyl-CoA + 2 ubiquinol(9) (rxn35640, EC 1.17.5.1)
- 2 H2S2O3 + Ubiquinone-9 <=> Tetrathionate + ubiquinol(9) (rxn35656, EC 1.8.5.2)
- H2O + D-Alanine + Ubiquinone-9 => NH3 + Pyruvate + ubiquinol(9) (rxn36674, EC 1.4.5.-)
- S-Dihydroorotate + Ubiquinone-9 => Orotate + ubiquinol(9) (rxn36698, EC 1.3.5.2)
- D-Lactate + Ubiquinone-9 => Pyruvate + ubiquinol(9) (rxn36707, EC 1.1.-.-)
- beta-D-Glucose + Ubiquinone-9 => Gluconolactone + ubiquinol(9) (rxn36727, EC 1.1.5.2)
- L-Malate + Ubiquinone-9 => Oxaloacetate + ubiquinol(9) (rxn36761, EC 1.1.5.4)
- NADH + H+ + Ubiquinone-9 => NAD + ubiquinol(9) (rxn36772, EC 1.6.5.2, 1.6.5.3)
- NADPH + H+ + Ubiquinone-9 => NADP + ubiquinol(9) (rxn36840, EC 1.6.5.2)
- Ethanol + Ubiquinone-9 => Acetaldehyde + ubiquinol(9) (rxn37035, EC 1.1.5.5)
- D-Proline + Ubiquinone-9 => H+ + 1-Pyrroline-2-carboxylate + ubiquinol(9) (rxn37042, EC 1.4.5.-)
- Formate + H+ + Ubiquinone-9 => CO2 + ubiquinol(9) (rxn37051, EC 1.1.5.6)
- Ubiquinone-9 + 9,9'-Di-cis-zeta-carotene => 7,9,9'-tricis-Neurosporene + ubiquinol(9) (rxn37056)
- Ubiquinone-9 + 7,9,9'-tricis-Neurosporene => 7,9,7',9'-Tetra-cis-lycopene + ubiquinol(9) (rxn37061)
- H2O + Pyruvate + Ubiquinone-9 => CO2 + Acetate + ubiquinol(9) (rxn37076, EC 1.2.5.1)
- H2O + Ubiquinone-9 + Caffeine => 1,3,7-Trimethyluric acid + ubiquinol(9) (rxn37083, EC 1.17.5.2)
- 2 Ubiquinone-9 + 9,9'-Di-cis-zeta-carotene => 7,9,7',9'-Tetra-cis-lycopene + 2 ubiquinol(9) (rxn37131, EC 1.3.5.6)
- Glycerol-3-phosphate + Ubiquinone-9 => Glycerone-phosphate + ubiquinol(9) (rxn37440, EC 1.1.5.3)
- Shikimate + Ubiquinone-9 => 3-Dehydroshikimate + ubiquinol(9) (rxn37552, EC 1.1.5.8)
- Succinate + Ubiquinone-9 => Fumarate + ubiquinol(9) (rxn37562, EC 1.3.5.1)
- NADH [inside] + H+ [inside] + Na+ [inside] + Ubiquinone-9 [inside] => NAD [inside] + Na+ [outside] + ubiquinol(9) [inside] (rxn37570, EC 1.6.5.8)
- L-Lactate + Ubiquinone-9 => Pyruvate + ubiquinol(9) (rxn38893)
- 2 H+ + Ubiquinone-9 => ubiquinol(9) (rxn38984)
- 2 NADH + Ubiquinone-9 => 2 NAD + ubiquinol(9) (rxn39007, EC 1.6.99.5)